Possible Caenorhabditis elegans genes, matched automatically to the figure's text: ced-13, isp-1, nuo-6, egl-1, ced-9, ced-4, ced-3

Caption: Apoptosis signaling affects longevity following mtROS in C. elegans. After treatment of the superoxide generator paraquat or mutations in structural components of mitochondrial respiratory chain (isp-1, nuo-6) lead to increased longevity in C. elegans, which is mediated by mtROS. The intrinsic apoptosis pathway (CED-9, CED-4, and CED-3) is sensitive to mtROS and is utilized as a protective mechanism for organism survival. Although the components of the core apoptosis pathway are utilized, the BH3-only protein CED-13 is required for the longevity phenotype in response to mtROS (left panel), instead of EGL-1, which is required for apoptosis (right panel)
Paper: Caspase-dependent non-apoptotic processes in development. Yu-ichiro Nakajima, et al. Cell Death Differ. 2017 Aug;24(8):1422-1430. PMC5520453, F4
Pathway figure: Apoptosis signaling affects longevity following mtROS in C
